MNXR168730: reaction in the MetaNetX namespace

Reaction: acetyl-CoA (MNXM1104266) + N,N,N-trimethylglycyl-CoA (MNXM146178) = 3-dehydrocarnityl-CoA (MNXM146079) + CoA (MNXM727276)
Mass and charge balanced.
Compounds:
- acetyl-CoA (MNXM1104266; chebi:57288), C23H34N7O17P3S, charge -4, SMILES CC(=O)SCCNC(=O)CCNC(=O)[C@H](O)C(C)(C)COP(=O)([O-])OP(=O)([O-])OC[C@H]1O[C@@H](N2C=NC3=C2N=CN=C3N)[C@H](O)[C@@H]1OP(=O)([O-])[O-]
- N,N,N-trimethylglycyl-CoA (MNXM146178; chebi:85405), C26H42N8O17P3S, charge -3, SMILES CC(C)(COP(=O)([O-])OP(=O)([O-])OC[C@H]1O[C@@H](N2C=NC3=C2N=CN=C3N)[C@H](O)[C@@H]1OP(=O)([O-])[O-])[C@@H](O)C(=O)NCCC(=O)NCCSC(=O)C[N+](C)(C)C
- 3-dehydrocarnityl-CoA (MNXM146079; chebi:85404), C28H44N8O18P3S, charge -3, SMILES CC(C)(COP(=O)([O-])OP(=O)([O-])OC[C@H]1O[C@@H](N2C=NC3=C2N=CN=C3N)[C@H](O)[C@@H]1OP(=O)([O-])[O-])[C@@H](O)C(=O)NCCC(=O)NCCSC(=O)CC(=O)C[N+](C)(C)C
- CoA (MNXM727276; chebi:57287), C21H32N7O16P3S, charge -4, SMILES CC(C)(COP(=O)([O-])OP(=O)([O-])OC[C@H]1O[C@@H](N2C=NC3=C2N=CN=C3N)[C@H](O)[C@@H]1OP(=O)([O-])[O-])[C@@H](O)C(=O)NCCC(=O)NCCS

The same reaction in each source database:
- Rhea 45712: 3-dehydrocarnityl-CoA + CoA = N,N,N-trimethylglycyl-CoA + acetyl-CoA
